EC 3.1.26.9: ribonuclease [poly-(U)-specific] (BRENDA)
Reaction: endonucleolytic cleavage of poly(U) to fragments terminated by 3'-hydroxy and 5'-phosphate groups
Class: Hydrolases > Acting on ester bonds > Endoribonucleases producing 5'-phosphomonoesters
Synonyms: nuclease, ribo- (uracil-specific), ribonuclease, ribonuclease (uracil-specific), uracil-specific endoribonuclease, uracil-specific RNase

Protein in Bizionia sp.: studied in [Sana 2008]
Substrates and products in Bizionia sp.: RNase degrades uracil containing nucleic acids only [Sana 2008]; RNase degrades only uracil containing nucleic acids [Sana 2008]
Metals and ions in Bizionia sp.: Ba2+ (enhances activity) [Sana 2008]; Ca2+ (enhances activity) [Sana 2008]; Mg2+ (enhances activity) [Sana 2008]
Inhibitors (-) in Bizionia sp.: Cu2+ [Sana 2008]; Fe2+ [Sana 2008]; Hg2+ [Sana 2008]; human placental RNase inhibitor protein (halves the RNase activity) [Sana 2008]; DTT and beta-mercaptoethanol do not inhibit the activity; no inhibition by dithiothreitol and beta-mercaptoethanol [Sana 2008]
Specific activity in Bizionia sp.: 630 unit/mg protein [Sana 2008]; the enzyme retains more than half of its activity (relative to optimal assay conditions) after 1 h pre-incubation separately with 5% (w/v) NaCl or from pH 5.0 to 8.5 or at 50°C [Sana 2008]
Localisation in Bizionia sp.: extracellular [Sana 2008]
Source tissue in Bizionia sp.: culture medium [Sana 2008]
Molecular weight in Bizionia sp.: 53000 Da (SDS-PAGE) [Sana 2008]
pH optimum in Bizionia sp.: 6.5 [Sana 2008]
Temperature optimum in Bizionia sp.: 35 °C [Sana 2008]
pH stability in Bizionia sp.: 5-8.5 (1 h, enzyme retains 50% of maximal ativity) [Sana 2008]
Thermal stability in Bizionia sp.: 50 °C (1 h, enzyme retains 50% of maximal activity) [Sana 2008]
Purification in Bizionia sp.: enzyme is purified from Bizionia species. Extracellular RNase by using acetone precipitation, cation exchange chromatography, anion exchange chromatography and size exclusion chromatography. Enzyme is purified 29-fold with a recovery of 4% [Sana 2008]
Names used in Bizionia sp.: ribonuclease [Sana 2008]

Protein in Rattus norvegicus: studied in [Bachmann 1983]
Natural substrates and products in Rattus norvegicus: poly(U) + H2O -> ? (enzyme is involved in RNA metabolism) [Bachmann 1983]
Substrates and products in Rattus norvegicus: poly(U) + H2O -> (U)6 + (U)7 + (U)8 + (U)9 + (U)10 + (U)11 + (U)12 (specific for poly(U); product: with 3'-OH and 5'-phosphate termini) [Bachmann 1983]
Activators (+) in Rattus norvegicus: Mg2+ (required 2.5 mM MgCl2) [Bachmann 1983]
Inhibitors (-) in Rattus norvegicus: EDTA [Bachmann 1983]; NaCl [Bachmann 1983]; NEM (slight) [Bachmann 1983]; Urea [Bachmann 1983]
KM in Rattus norvegicus: 0.021 mM for Poly(U) [Bachmann 1983]
Localisation in Rattus norvegicus: nucleus [Bachmann 1983]
Source tissue in Rattus norvegicus: liver [Bachmann 1983]
pH optimum in Rattus norvegicus: 6.2 [Bachmann 1983]
pH range in Rattus norvegicus: 5-9 (pH 5: 82% of maximal activity, pH 9: 25% of maximal activity) [Bachmann 1983]
Temperature optimum in Rattus norvegicus: 35 °C [Bachmann 1983]

Protein in Ceratitis capitata: studied in [Sideris 1987]
Substrates and products in Ceratitis capitata: 18S rRNA + H2O -> ? (cleavage to lower-sedimenting fragments) [Sideris 1987]; 28S rRNA + H2O -> ? (cleavage to lower-sedimenting fragments) [Sideris 1987]; poly(C) + H2O -> ? [Sideris 1987]; poly(U) + H2O -> (U)6 + (U)7 + (U)8 + (U)9 + (U)10 + (U)11 + (U)12 (the enzyme is specific for poly(U) and poly(C)) [Sideris 1987]
Source tissue in Ceratitis capitata: larva [Sideris 1987]
Subunits in Ceratitis capitata: monomer (1 * 23000, SDS-PAGE) [Sideris 1987]
Molecular weight in Ceratitis capitata: 23000 Da (1 * 23000, SDS-PAGE) [Sideris 1987]; 25000 Da (gel filtration) [Sideris 1987]
pH optimum in Ceratitis capitata: 7-9 [Sideris 1987]
Thermal stability in Ceratitis capitata: 37 °C (1-30 min, stable) [Sideris 1987]; 65 °C (inactivation within the first min) [Sideris 1987]

Protein in Gallus gallus: studied in [Ellis 1985]
Substrates and products in Gallus gallus: 5S RNA + H2O -> ? (RNA of E. coli, at 56% of the activity with poly(U)) [Ellis 1985]; no hydrolysis of: poly(C), poly(G), poly(dT) or poly(dA) [Ellis 1985]; poly(A) + H2O -> ? (at 12% of the activity with poly(U)) [Ellis 1985]; poly(U) + H2O -> (U)6 + (U)7 + (U)8 + (U)9 + (U)10 + (U)11 + (U)12 [Ellis 1985]
Source tissue in Gallus gallus: liver [Ellis 1985]

References:
[Bachmann 1983] Bachmann, M.; Trautmann, F.; Messer, R.; Zahn, R.K.; Meyer zum Bueschenfelde, K.H.; Mueller, W.E.G. Association of a polyuridylate-specific endoribonuclease with small nuclear ribonucleo-proteins which had been isolated by affinity chromatography using antibodies from a patient with systemic lupus erythematosus (1983), Eur. J. Biochem., 136, 447-451.
[Ellis 1985] Ellis, B.; Jolly, J. Purification of a uridine-specific acid nuclease from chicken liver by fast protein liquid chromatography (1985), J. Chromatogr., 326, 157-161.
[Sideris 1987] Sideris, D.C.; Fragoulis, E.G. Purification and characterization of a ribonuclease specific for poly(U) and poly(C) from the larvae of Ceratitis capitata (1987), Eur. J. Biochem., 164, 309-315.
[Sana 2008] Sana, B.; Ghosh, D.; Saha, M.; Mukherjee, J. Purification and characterization of an extracellular, uracil specific ribonuclease from a Bizionia species isolated from the marine environment of the Sundarbans (2008), Microbiol. Res., 163, 31-38.